Niacin
Bos taurus, Comparative Toxicogenomics Database, MeSH D009525

Niacin results in decreased activity of protein:
- XDH (PMID 19545057)
